EC 2.7.1.60: N-acylmannosamine kinase (BRENDA) (part 2 of 2)
Reaction: ATP + N-acyl-D-mannosamine = ADP + N-acyl-D-mannosamine 6-phosphate

Reinke, S.O.; Hinderlich, S. Prediction of three different isoforms of the human UDP-N-acetylglucosamine 2-epimerase/N-acetylmannosamine kinase (2007), FEBS Lett., 581, 3327-3331.
Organisms: Homo sapiens
Protein: GNE (Q9Y223) (GNE (Q9Y223): isoform 2; bifunctional UDP-N-acetylglucosamine 2-epimerase/N-acetylmannosamine kinase, isoform GNE2; GNE (Q9Y223): isoform 3; bifunctional UDP-N-acetylglucosamine 2-epimerase/N-acetylmannosamine kinase, isoform GNE3)
Substrates and products: ATP + N-acetyl-D-mannosamine -> ADP + N-acetyl-D-mannosamine 6-phosphate; isoform GNE2 displays an extended N-terminus compared with isoform GNE, which is linked directly to the epimerase domain. Recombinant GNE2 still possesses both enzymatic activities of GNE; isoform GNE3 displays an deleted N-terminus compared with isoform GNE. Recombinant GNE3 shows a total loss of the epimerase activity
Source tissue: brain; colon; kidney; liver; lung; pancreas; placenta
Names used: GNE2 (enzyme isoform possessing extended N-terminus); GNE3 (enzyme isoform possessing deleted N-terminus); UDP-N-acetylglucosamine 2-epimerase/N-acetylmannosamine kinase

Bork, K.; Reutter, W.; Weidemann, W.; Horstkorte, R. Enhanced sialylation of EPO by overexpression of UDP-GlcNAc 2-epimerase/ManAc kinase containing a sialuria mutation in CHO cells (2007), FEBS Lett., 581, 4195-4198.
Organisms: Rattus norvegicus
Cloning: expression in CHO cells
Names used: GNE; UDP-GlcNAc 2-epimerase/ManAc kinase

Gagiannis, D.; Orthmann, A.; Danssmann, I.; Schwarzkopf, M.; Weidemann, W.; Horstkorte, R. Reduced sialylation status in UDP-N-acetylglucosamine-2-epimerase/N-acetylmannosamine kinase (GNE)-deficient mice (2007), Glycoconj. J., 24, 125-130.
Organisms: Mus musculus
Protein: bifunctional UDP-N-acetylglucosamine-2-epimerase/N-acetylmannosamine kinase
Variants: heterozygous mice deficient for bifunctional UDP-N-acetylglucosamine-2-epimerase/N-acetylmannosamine kinase display a organ-specific reduction of membrane-bound sialic acids of about 25%. Transferrin expression is unchanged in heterozygous mice, but the isoelectric point of transferrin is shifted towards basic pH value. The expression of polysialic acids on polysialylated neural cell adhesion molecule is reduced

Wang, Z.; Sun, Z.; Li, A.V.; Yarema, K.J. Roles for UDP-GlcNAc 2-epimerase/ManNAc 6-kinase outside of sialic acid biosynthesis: modulation of sialyltransferase and BiP expression, GM3 and GD3 biosynthesis, proliferation, and apoptosis, and ERK1/2 phosphorylation (2006), J. Biol. Chem., 281, 27016-27028.
Organisms: Homo sapiens
Substrates and products: ATP + N-acetyl-D-mannosamine -> ADP + N-acetyl-D-mannosamine 6-phosphate
Source tissue: HEK-293 cell
Cloning: expressed in Escherichia coli strain DH5alpha
Names used: GNE; UDP-GlcNAc 2-epimerase/ManNAc 6-kinase

Ghaderi, D.; Strauss, H.M.; Reinke, S.; Cirak, S.; Reutter, W.; Lucka, L.; Hinderlich, S. Evidence for dynamic interplay of different oligomeric states of UDP-N-acetylglucosamine 2-epimerase/N-acetylmannosamine kinase by biophysical methods (2007), J. Mol. Biol., 369, 746-758.
Organisms: Rattus norvegicus
Substrates and products: ATP + N-acetyl-D-mannosamine -> ADP + N-acetyl-D-mannosamine 6-phosphate
Localisation: cytosol
Source tissue: liver
Subunits: tetramer (4 * 83500, dynamic light scattering, the tetramer likely represents the active state of the enzyme in the cell); tetramer (4 * 85000, gel filtration)
Molecular weight: 83500 Da (4 * 83500, dynamic light scattering, the tetramer likely represents the active state of the enzyme in the cell); 85000 Da (4 * 85000, gel filtration); 334000 Da (dynamic light scattering); 340000 Da (gel filtration)
Cloning: expressed in Sf-9 cells
Purification: MonoQ HR 5/5 column chromatography, PD-10 column chromatography, and Superdex 200 gel filtration
Names used: GNE; UDP-GlcNAc-epimerase/ManNAc kinase; UDP-N-acetylglucosamine 2-epimerase/N-acetylmannosamine kinase

Amsili, S.; Zer, H.; Hinderlich, S.; Krause, S.; Becker-Cohen, M.; MacArthur, D.G.; North, K.N.; Mitrani-Rosenbaum, S. UDP-N-acetylglucosamine 2-epimerase/N-acetylmannosamine kinase (GNE) binds to alpha-actinin 1: novel pathways in skeletal muscle? (2008), PLoS ONE, 3, e2477.
Organisms: Homo sapiens
Protein: GNE (Q9Y223) (patients with hereditary inclusion body myopathy)
Subunits: bifunctional UDP-N-acetylglucosamine-2-epimerase/N-acetylmannosamine kinase interacts with alpha-actinin 1, the non-muscle form of alpha-actinin, which is expressed in skeletal muscle
Cloning: expression in 293T cell
Application: medicine (no siginificant difference in the binding kinetics of alpha-activin 1 with either wild-type or mutant UDP-N-acetylglucosamine-2-epimerase/N-acetylmannosamine kinase involved in hereditary inclusion body myopathy)

Ishihara, S.; Tomimitsu, H.; Fujigasaki, H.; Saito, F.; Mizusawa, H. UDP-N-acetylglucosamine 2-epimerase/N-acetylmannosamine kinase in nuclei and rimmed vacuoles of muscle fibers in DMRV (distal myopathy with rimmed vacuoles) (2008), J. Med. Dent. Sci., 55, 181-187.
Organisms: Homo sapiens
Protein: GNE (Q9Y223)
Function: malfunction (all cases of hereditary inclusion body myopathy and distal myopathy with rimmed vacuoles are caused by mutations); metabolism (rate-limiting in the sialic acid biosynthetic pathway)
Localisation: myonucleus; sarcoplasm (in distal-myopathy-with-rimmed-vacuoles muscle); vacuole
Source tissue: muscle (in distal-myopathy-with-rimmed-vacuoles muscle)
Subunits: x * 75000 Da, Western blot analysis
Molecular weight: 75000 Da (x * 75000 Da, Western blot analysis)
Names used: N-acetylmannosamine kinase (bifunctional enzyme: UDP-N-acetylglucosamine 2-epimerase /N-acetylmannosamine kinase)

Tong, Y.; Tempel, W.; Nedyalkova, L.; Mackenzie, F.; Park, H.W. Crystal structure of the N-acetylmannosamine kinase domain of GNE (2009), PLoS ONE, 4, e7165.
Organisms: Homo sapiens
Protein: GNE (Q9Y223)
Function: malfunction (mutations cause sialurea or inclusion body myopathy/Nonaka myopathy); metabolism (sialic acid biosynthesis pathway)
Subunits: homodimer (kinase domain: in solution, with small populations of monomer and higher-order oligomer in equilibrium with the dimer, gel filtration); homohexamer (kinase domain, crystal structure)
Crystal structure: kinase domain
Cloning: His-tag, kinase domain expressed in Escherichia coli BL21(D3) CodonPlus-RIL
Names used: N-acetylmannosamine kinase (bifunctional enzyme: UDP-N-acetylglucosamine 2-epimerase /N-acetylmannosamine kinase)

Moeller, H.; Boehrsch, V.; Lucka, L.; Hackenberger, C.P.; Hinderlich, S. Efficient metabolic oligosaccharide engineering of glycoproteins by UDP-N-acetylglucosamine 2-epimerase/N-acetylmannosamine kinase (GNE) knock-down (2011), Mol. Biosyst., 7, 2245-2251.
Organisms: Homo sapiens
Function: malfunction (stable knock-down of UDP-N-acetylglucosamine 2-epimerase/N-acetylmannosamine kinase in HEK-293 cells dramatically increases incorporation of N-acetylmannosamine analogues into glycoproteins of HEK-293 cells); metabolism (UDP-N-acetylglucosamine 2-epimerase/N-acetylmannosamine kinase is the key enzyme in the sialic acid biosynthetic pathway)
Variants: stable knock-down of UDP-N-acetylglucosamine 2-epimerase/N-acetylmannosamine kinase in HEK-293 cells by RNAi dramatically increases incorporation of N-acetylmannosamine analogues into glycoproteins of HEK-293 cells. HEK293 cells transfected with sh68- and sh70-shRNA almost completely loose GNE mRNA expression, while other shRNAs are less effective. Peanut agglutinin, recognizing asialo structures, reveals a 3-4fold higher binding affinity to GNE knock-down cells compared to controls
Cloning: expression of GFP-tagged enzyme in HEK-293 cells, the expression is efficiently blocked by sh70-shRNA, sh68 has no effect on GNE protein expression because its target sequence at the 3'-UTR is not present in the GFP-hGNE vector construct
Application: molecular biology (GNE-deficient cells, with dramatically increased incorporation of N-acetylmannosamine analogues into glycoproteins, can efficiently be decorated with reactive functional groups, which can be employed in bioorthogonal functionalization strategies for fluorescence labelling or biotinylation)
Names used: GNE; UDP-N-acetylglucosamine 2-epimerase/N-acetylmannosamine kinase

Yardeni, T.; Choekyi, T.; Jacobs, K.; Ciccone, C.; Patzel, K.; Anikster, Y.; Gahl, W.A.; Kurochkina, N.; Huizing, M. Identification, tissue distribution, and molecular modeling of novel human isoforms of the key enzyme in sialic acid synthesis, UDP-GlcNAc 2-epimerase/ManNAc kinase (2011), Biochemistry, 50, 8914-8925.
Organisms: Homo sapiens
Protein: GNE (Q9Y223) (eight isozymes hGNE1-hGNE8 from differential splicing)
Natural substrates and products: ATP + N-acyl-D-mannosamine -> ADP + N-acyl-D-mannosamine 6-phosphate; the enzyme is a bifunctional enzyme uridine diphosphate 1-N-acetylglucosamine 2-epimerase/N-acetylmannosamine kinase, i.e. UDP-GlcNAc 2-epimerase/ManNAc kinase or GNE. The N-terminal domain carries out UDP-GlcNAc epimerase function, whereas the C-terminal domain is responsible for ManNAc kinase activity
Cofactors: ATP
Metals and ions: Mg2+ (required)
Function: malfunction (enzyme mutations can cause sialuria and hereditary inclusion body myopathy. Sialuria patients have a heterozygous missense mutation affecting the allosteric site of GNE, leading to loss of feedback inhibition of GNE-epimerase activity by CMP-Neu5Ac, resulting in excessive sialic acid production. HIBM and its allelic Japanese disorder, distal myopathy with rimmed vacuoles, or DMRV, is an autosomal recessive neuromuscular disorder of adult onset, characterized byslowly progressive muscle weakness and atrophy); metabolism (UDP-GlcNAc 2-epimerase/ManNAc kinase (GNE) catalyzes the first two committed steps in sialic acid synthesis); epimerase enzymatic activity of isozymes GNE3 and GNE8 is likely absent, since the deleted fragment contains important substrate binding residues in homologous bacterial epimerases. Isozymes hGNE5-hGNE8 have a 53-residue deletion, which is assigned a role in substrate(UDP-GlcNAc) binding
Localisation: cytosol
Subunits: the GNE enzyme consists of two enzymatic domains, sequence comparisons, secondary structures, and modeling of isozymes hGNE1-hGNE8, hGNE2 and hGNE7 display a 31-residue N-terminal extension compared to hGNE1. hGNE3 and hGNE8 contain a 55 residue N-terminal deletion, and a 50-residue N-terminal extension compared to hGNE1
Cloning: cloning of isozymes hGNE1-hGNE8, DNA and amino acid sequence determination and analysis, quantitative real-time PCR expression analysis and sequence comparisons
Names used: GNE; UDP-GlcNAc 2-epimerase/ManNAc kinase

Kemmner, W.; Kessel, P.; Sanchez-Ruderisch, H.; Moeller, H.; Hinderlich, S.; Schlag, P.M.; Detjen, K. Loss of UDP-N-acetylglucosamine 2-epimerase/N-acetylmannosamine kinase (GNE) induces apoptotic processes in pancreatic carcinoma cells (2012), FASEB J., 26, 938-946.
Organisms: Homo sapiens
Protein: GNE (Q9Y223)
Function: malfunction (silencing of GNE sensitizes pancreatic cancer cells to anoikis, an apoptosis program activated on loss of matrix anchorage. A loss of GNE enzyme activity in cells renders them anoikis-susceptible after transfection with the tumor suppressor p16. ManNAc incubation reduces anoikis susceptibility, phenotype, overview. Enzyme up-regulation occurs predominantly in pancreatic cancer but also in other malignancies); metabolism (GNE is the key enzyme of sialic acid biosynthesis); physiological function (GNE exerts transcriptional control on genes related to endoplasmic reticulum stress. Association of low GNE activity and anoikis susceptibility)
Expression: up-regulated (GNE up-regulation occurs predominantly in pancreatic cancer but also in other malignancies)
Source tissue: CAPAN-1 cell (pancreatic carcinoma cell line showing low enzyme activity); carcinoma cell (pancreatic); QGP-1 cell (pancreatic carcinoma cell line showing low enzyme activity)
Variants: the enzyme is silenced or overexpressed in human pancreatic carcinoma cells, gene expression profiling, enzymatic activity, transcriptions levels, and cell cycle analysis, overview
Names used: GNE; UDP-N-acetylglucosamine-2-epimerase/N-acetylmannosamine-kinase

Yardeni, T.; Jacobs, K.; Niethamer, T.K.; Ciccone, C.; Anikster, Y.; Kurochkina, N.; Gahl, W.A.; Huizing, M. Murine isoforms of UDP-GlcNAc 2-epimerase/ManNAc kinase: secondary structures, expression profiles, and response to ManNAc therapy (2013), Glycoconj. J., 30, 609-618.
Organisms: Mus musculus
Protein: Gne (Q91WG8) (two mouse Gne mRNA transcripts, encoding mGne1 and mGne2, gene Gne)
Function: evolution (sequence comparion and modeling of human hGNE1 and mouse mGne1 isozymmess, overview); malfunction (non-allosteric GNE gene mutations cause the muscular disorder GNE myopathy, i.e. hereditary inclusion body myopathy. Complete Gne knockout is embryonically lethal. Transgenic mice expressing the human GNE cDNA with the D176V mutation, common among Japanese patients, in a mouse background with a disrupted mouse Gne gene recapitulates the adult onset features of human GNE myopathy with hyposialylation in serum and different organs. M712T mouse mutants die within 72 h of birth from severe glomerular disease. Mouse isozyme mutant phenotypes, overview); metabolism (the bifunctional enzyme UDP-GlcNAc 2-epimerase/ManNAc kinase, GNE, catalyzes the first two committed steps in sialic acid synthesis); physiological function (the mGne2 encoding transcript is differentially expressed and may act as a tissue-specific regulator of sialylation. mGne2 expression appears significantly increased the first 2 days of life, possibly reflecting the high sialic acid demand during this period)
Variants: D176V (oral administration of the sialic acid precursor N-acetylmannosamine rescues the muscle phenotype in the transgenic Gne p.D176V mouse and partially rescues the glomerular disease and early lethality in the knockin Gne mutant M712T mouse model); M712T (naturally occuring mutation of isozyme mGne2. Tissues of the knock-in Gne p.M712T mouse model has similar mGne transcript expression levels among genotypes, indicating no effect of the mutation on mRNA expression, but the mutant shows increased activity in presence of N-acetylmannosamine compared to the wild-type enzyme. M712T mouse mutants die within 72 h of birth from severe glomerular disease)
Subunits: the GNE enzyme consists of two enzymatic domains, sequence comparisons, secondary structures, and modeling of isozymes mGNE1 and mGNE2
Cloning: cloning of isozymes mGNE1 and mGNE2, DNA and amino acid sequence determination and analysis, quantitative real-time PCR expression analysis and sequence comparison
Names used: GNE; UDP-GlcNAc 2-epimerase/ManNAc kinase

Martinez, J.; Nguyen, L.; Hinderlich, S.; Zimmer, R.; Tauberger, E.; Reutter, W.; Saenger, W.; Fan, H.; Moniot, S. Crystal structures of N-acetylmannosamine kinase provide insights into enzyme activity and inhibition (2012), J. Biol. Chem., 287, 13656-13665.
Organisms: Homo sapiens, Clostridium acetobutylicum
Protein: GNE (Q9Y223) [Homo sapiens]
Natural substrates and products: ATP + N-acyl-D-mannosamine -> ADP + N-acyl-D-mannosamine 6-phosphate [Homo sapiens]
Cofactors: ATP (binding structure, overview) [Homo sapiens]
Metals and ions: Mg2+ (required, Mg2+ is octahedrically coordinated with the beta-phosphate-O3 atom and Asp-413-Odelta2 in the axial positions, whereas four water molecules occupy the equatorial sites) [Homo sapiens]
Inhibitors (-): 3-O-methyl-N-acetylglucosamine [Homo sapiens]; 6-O-acetyl-N-acetylmannosamine [Homo sapiens]; N-propanoylglucosamine [Homo sapiens]
KM: 0.127 mM for N-acyl-D-mannosamine (pH 8.1, 37°C, recombinant enzyme) [Homo sapiens]; 4.4 mM for ATP (pH 8.1, 37°C, recombinant enzyme) [Homo sapiens]
Specific activity: 2.6 µmol/min/mg (pH 8.1, 37°C, recombinant enzyme) [Homo sapiens]
Function: active site structure of the N-acetylmannosamine kinase domain, ligand binding and reaction mechanism, catalytic role of Asp517, overview. The side chain of Asp-413 does not directly bind one of the oxygens of the beta-phosphate but is necessary for Mg2+ coordination and consequently crucial for ATP binding [Clostridium acetobutylicum]; physiological function (the bifunctional UDP-N-acetylglucosamine-2-epimerase/N-acetylmannosamine kinase transforms UDP-N-acetylglucosamine to N-acetylmannosamine followed by its phosphorylation to ManNAc 6-phosphate and has a direct impact on the sialylation of cell surface components) [Clostridium acetobutylicum]
Localisation: cytoplasm [Homo sapiens]
Variants: D517A (site-directed mutagenesis, inactive mutant) [Homo sapiens]; D517N (site-directed mutagenesis, inactive mutant) [Homo sapiens]
pH optimum: 8.1 (assay at) [Homo sapiens]
Temperature optimum: 37 °C (assay at) [Homo sapiens]
Crystal structure: ManNAc kinase in complex with its substrate ManNAc, its product ManNAc 6-phosphate, with or without ADP, vapor diffusion at 18°C, mixing 0.002 ml of 15 mg/ml protein in 10 mM Tris-HCl, pH 8.0, 150 mM NaCl, and 2 mM ManNAc, with 0.002 ml of reservoir solution containing 0.2 M calcium acetate, 0.1 M sodiumcacodylate, pH 6.5, and 40% PEG 300, 5 days, X-ray diffraction structure determination and analysis at 1.64-2.10 A resolution. No crystals by co-crystallization of hMNK with ManNAc and ADP, ATP, AMPPCP, or AMPPNP, but ternary complexes are obtained by soaking crystals of the binary hMNK-ManNAc complex replacing stepwise their mother liquor with solutions containing 0.1 M sodium cacodylate, pH 6.5, 50% PEG 300, and 20 mM ADPor ATP or nonhydrolyzable ATP derivatives [Homo sapiens]
Names used: MNK [Homo sapiens]; UDP-GlcNAc-2 epimerase/ManNAc kinase [Homo sapiens]

Mori-Yoshimura, M.; Monma, K.; Suzuki, N.; Aoki, M.; Kumamoto, T.; Tanaka, K.; Tomimitsu, H.; Nakano, S.; Sonoo, M.; Shimizu, J.; Sugie, K.; Nakamura, H.; Oya, Y.; Hayashi, Y.K.; Malicdan, M.C.; Noguchi, S.; Murata, M.; Nishino, I. Heterozygous UDP-GlcNAc 2-epimerase and N-acetylmannosamine kinase domain mutations in the GNE gene result in a less severe GNE myopathy phenotype compared to homozygous N-acetylmannosamine kinase domain mutations (2012), J. Neurol. Sci., 318, 100-105.
Organisms: Homo sapiens
Protein: GNE (Q9Y223)
Function: malfunction (heterozygous UDP-GlcNAc 2-epimerase and N-acetylmannosamine kinase domain mutations in the GNE gene result in a less severe GNE myopathy phenotype compared to homozygous N-acetylmannosamine kinase domain mutations, screening study of mutant individuals, genotypes of the GNE myopathy patient population and phenotypes, overview)
Variants: A630T (homozygous mutant of the N-acetylmannose kinase domain, involved in GNE myopathy); M712T (homozygous mutant of the N-acetylmannose kinase domain, involved in GNE myopathy); homozygote and heterozygte mutants of the epimerase and the kinase domains of the enzyme, respectively, overview; V572L (homozygous mutant of the N-acetylmannose kinase domain, involved in GNE myopathy)
Names used: GNE

Grover, S.; Arya, R. Role of UDP-N-acetylglucosamine2-epimerase/N-acetylmannosamine kinase (GNE) in beta1-integrin-mediated cell adhesion (2014), Mol. Neurobiol., 50, 257-273.
Organisms: Homo sapiens
Protein: GNE (Q9Y223)
Natural substrates and products: ATP + N-acyl-D-mannosamine -> ADP + N-acyl-D-mannosamine 6-phosphate
Function: malfunction (enzyme mutation affects beta1-integrin-mediated cell adhesion process)
Localisation: cytosol; Golgi membrane; nucleus
Source tissue: HEK-293 cell
Variants: D176V (the mutation leads to impaired N-acetylmannosamine kinase activity (40.58% of wild type activity)); V572L (the mutation leads to impaired N-acetylmannosamine kinase activity (15.9% of wild type activity))
Names used: GNE; UDP-N-acetylglucosamine2-epimerase/N-acetylmannosamine kinase

North, R.A.; Seizova, S.; Stampfli, A.; Kessans, S.A.; Suzuki, H.; Griffin, M.D.; Kvansakul, M.; Dobson, R.C. Cloning, expression, purification, crystallization and preliminary X-ray diffraction analysis of N-acetylmannosamine kinase from methicillin-resistant Staphylococcus aureus (2014), Acta Crystallogr. Sect. F, 70, 643-649.
Organisms: Staphylococcus aureus, Staphylococcus aureus USA300
Natural substrates and products: ATP + N-acyl-D-mannosamine -> ADP + N-acyl-D-mannosamine 6-phosphate [Staphylococcus aureus, Staphylococcus aureus USA300]
Subunits: x * 35000, SDS-PAGE [Staphylococcus aureus]
Molecular weight: 35000 Da (x * 35000, SDS-PAGE) [Staphylococcus aureus]
Crystal structure: sitting drop vapor diffusion method, using 0.2 M ammonium chloride, 20% (w/v) polyethylene glycol 6000, 0.1 M HEPES pH 7.0 [Staphylococcus aureus]
Cloning: expressed in Escherichia coli BL21(DE3) cells [Staphylococcus aureus]
Purification: Q Sepharose column chromatography, phenyl Sepharose column chromatography, and Superdex 200 gel filtration [Staphylococcus aureus]
Names used: nanK [Staphylococcus aureus]

Harazi, A.; Becker-Cohen, M.; Zer, H.; Moshel, O.; Hinderlich, S.; Mitrani-Rosenbaum, S. The interaction of UDP-N-acetylglucosamine 2-epimerase/N-acetylmannosamine kinase (GNE) and alpha-actinin 2 is altered in GNE myopathy M743T mutant (2017), Mol. Neurobiol., 54, 2928-2938.
Organisms: Homo sapiens
Protein: GNE (Q9Y223)
Natural substrates and products: ATP + N-acyl-D-mannosamine -> ADP + N-acyl-D-mannosamine 6-phosphate
Variants: M743T (the mutation, which is associated with GNE myopathy, has a 10fold lower binding affinity to alpha-actinin 2 than the intact enzyme)
Cloning: expressed in Escherichia coli BL21(DE3)pS and HEK-293T cells
Names used: GNE; UDP-GlcNAc 2-epimerase/ManNAc kinase; UDP-N-acetylglucosamine 2-epimerase/N-acetylmannosamine kinase

Liu, N.; Wang, Z.K.; Wang, H.X.; Li, Y.; Niu, Z.H.; Yu, X.F. Muscle biopsy and UDP-N-acetylglucosamine 2-epimerase/N-acetylmannosamine kinase gene mutation analysis in two Chinese patients with distal myopathy with rimmed vacuoles (2015), NeuroReport, 26, 598-601.
Organisms: Homo sapiens
Protein: GNE (Q9Y223)
Variants: C13S (the mutation is associated with distal myopathy with rimmed vacuoles); G576R (the mutation is associated with distal myopathy with rimmed vacuoles)
Names used: GNE; UDP-N-acetylglucosamine 2-epimerase/N-acetylmannosamine kinase

Hinderlich, S.; Weidemann, W.; Yardeni, T.; Horstkorte, R.; Huizing, M. UDP-GlcNAc 2-epimerase/ManNAc kinase (GNE): A master regulator of sialic acid synthesis (2015), Top. Curr. Chem., 366, 97-138.
Organisms: Homo sapiens
Protein: GNE (Q9Y223)
Natural substrates and products: ATP + N-acyl-D-mannosamine -> ADP + N-acyl-D-mannosamine 6-phosphate
Metals and ions: Zn2+ (contains zinc)
Inhibitors (-): 3-O-methyl-GlcNAc
Variants: E35X (enzyme activity is severely decreased or absent in this mutant); G135E (enzyme activity is severely decreased or absent in this mutant)
Subunits: homodimer (x-ray crystallography)
Names used: GNE (bifunctional enzyme with UDP-N-acetylglucosamine 2-epimerase and N-acetylmannosamine kinase activities); UDP-GlcNAc 2-epimerase/ManNAc kinase

Caing-Carlsson, R.; Goyal, P.; Sharma, A.; Ghosh, S.; Setty, T.G.; North, R.A.; Friemann, R.; Ramaswamy, S. Crystal structure of N-acetylmannosamine kinase from Fusobacterium nucleatum (2017), Acta Crystallogr. Sect. F, 73, 356-362 .
Organisms: Fusobacterium nucleatum subsp. nucleatum, Fusobacterium nucleatum subsp. nucleatum DSM 15643
Protein: FN1474 (Q8RDN7) [Fusobacterium nucleatum subsp. nucleatum, Fusobacterium nucleatum subsp. nucleatum DSM 15643]
Natural substrates and products: ATP + N-acyl-D-mannosamine -> ADP + N-acyl-D-mannosamine 6-phosphate [Fusobacterium nucleatum subsp. nucleatum, Fusobacterium nucleatum subsp. nucleatum DSM 15643]
Function: metabolism (the enzyme catalyzes the second step of the sialic acid catabolic pathway) [Fusobacterium nucleatum subsp. nucleatum]
Localisation: cytoplasm [Fusobacterium nucleatum subsp. nucleatum]
Subunits: homodimer (x-ray crystallography) [Fusobacterium nucleatum subsp. nucleatum]
Crystal structure: sitting drop vapor diffusion method, using 0.2 M lithium sulfate monohydrate, 0.1 M Tris-HCl pH 8.5, 30% (w/v) PEG 4000 [Fusobacterium nucleatum subsp. nucleatum]
Cloning: expressed in Escherichia coli BL21(DE3) cells [Fusobacterium nucleatum subsp. nucleatum]
Purification: HisTrap column chromatography and Superdex S200 gel filtration [Fusobacterium nucleatum subsp. nucleatum]
Names used: N-acetylmannosamine kinase [Fusobacterium nucleatum subsp. nucleatum]; nanK [Fusobacterium nucleatum subsp. nucleatum]

Aretz, J.; Wratil, P.; Wamhoff, E.; Nguyen, H.; Reutter, W.; Rademacher, C. Fragment screening of N-acetylmannosamine kinase reveals noncarbohydrate inhibitors (2016), Can. J. Chem., 94, 920-926 .
Organisms: Homo sapiens
Natural substrates and products: ATP + N-acyl-D-mannosamine -> ADP + N-acyl-D-mannosamine 6-phosphate
Metals and ions: Mg2+ (65 mM used in assay conditions)
Inhibitors (-): 1,3-dimethyl-4-(trifluoromethyl)-1,7-dihydro-6H-pyrazolo[3,4-b]pyridin-6-one; 1,6-dimethyl-2-oxo-4-(trifluoromethyl)-1,2-dihydropyridine-3-carbonitrile; 2-ethyl-4-(trifluoromethyl)-2,7-dihydro-6H-pyrazolo[3,4-b]pyridin-6-one; 2-hydroxy-6-propyl-4-(trifluoromethyl)pyridine-3-carbonitrile; 2-methoxy-4-(trifluoromethyl)pyridine-3-carboxylic acid; 3-acetyl-5-chloropyridine-2-carboxylic acid; 4-(trifluoromethyl)picolinic acid; 4-(trifluoromethyl)pyridine-2-carboxylic acid (also named 4-(trifluoromethyl)picolinic acid); 4-oxo-1,4-dihydropyridine-2,6-dicarboxylic acid; 5-(cyanomethyl)pyridine-2-carboxylic acid; 5-carbamoyl-3-chloropyridine-2-carboxylic acid; 6-(cyclopentylcarbamoyl)pyridine-2-carboxylic acid; 6-(pyrrolidin-1-ylcarbonyl)pyridine-2-carboxylic acid; 6-acetylpicolinic acid; 6-acetylpyridine-2-carboxylic acid (also named 6-acetylpicolinic acid); 6-carbamoylpyridine-2-carboxylic acid; 6-cyclopropyl-4-(trifluoromethyl)-1H-pyrazolo[3,4-b]pyridin-3-amine; 6-methyl-4-(trifluoromethyl)pyridin-2(1H)-one; methyl 5,6-diaminopyridine-2-carboxylate
IC50: 0.076 mM for 6-carbamoylpyridine-2-carboxylic acid (at pH 8.0 and 37°C); 0.078 mM for 4-oxo-1,4-dihydropyridine-2,6-dicarboxylic acid (at pH 8.0 and 37°C); 0.08 mM for 6-(pyrrolidin-1-ylcarbonyl)pyridine-2-carboxylic acid (at pH 8.0 and 37°C); 0.4 mM for 1,6-dimethyl-2-oxo-4-(trifluoromethyl)-1,2-dihydropyridine-3-carbonitrile (at pH 8.0 and 37°C); 0.7 mM for 3-acetyl-5-chloropyridine-2-carboxylic acid (at pH 8.0 and 37°C); 0.7 mM for 6-acetylpyridine-2-carboxylic acid (at pH 8.0 and 37°C); 0.7 mM for 6-acetylpicolinic acid (at pH 8.0 and 37°C); 0.8 mM for 5-carbamoyl-3-chloropyridine-2-carboxylic acid (at pH 8.0 and 37°C); 0.8 mM for methyl 5,6-diaminopyridine-2-carboxylate (at pH 8.0 and 37°C); 0.9 mM for 2-methoxy-4-(trifluoromethyl)pyridine-3-carboxylic acid (at pH 8.0 and 37°C); 0.9 mM for 4-(trifluoromethyl)pyridine-2-carboxylic acid (at pH 8.0 and 37°C); 0.9 mM for 4-(trifluoromethyl)picolinic acid (at pH 8.0 and 37°C); 1.6 mM for 6-methyl-4-(trifluoromethyl)pyridin-2(1H)-one (at pH 8.0 and 37°C); 2.5 mM for 1,3-dimethyl-4-(trifluoromethyl)-1,7-dihydro-6H-pyrazolo[3,4-b]pyridin-6-one (IC50 above 2.5 mM, at pH 8.0 and 37°C); 2.5 mM for 2-ethyl-4-(trifluoromethyl)-2,7-dihydro-6H-pyrazolo[3,4-b]pyridin-6-one (IC50 above 2.5 mM, at pH 8.0 and 37°C); 2.5 mM for 2-hydroxy-6-propyl-4-(trifluoromethyl)pyridine-3-carbonitrile (IC50 above 2.5 mM, at pH 8.0 and 37°C); 2.5 mM for 5-(cyanomethyl)pyridine-2-carboxylic acid (IC50 above 2.5 mM, at pH 8.0 and 37°C); 2.5 mM for 6-cyclopropyl-4-(trifluoromethyl)-1H-pyrazolo[3,4-b]pyridin-3-amine (IC50 above 2.5 mM, at pH 8.0 and 37°C); 3.7 mM for 6-(cyclopentylcarbamoyl)pyridine-2-carboxylic acid (at pH 8.0 and 37°C)
Cloning: expressed in Escherichia coli BL21-CodonPlus (DE3)-RIL cells
Purification: Ni-NTA column chromatography
Names used: MNK; N-acetylmannosamine kinase

Hinderlich, S.; Neuenschwander, M.; Wratil, P.R.; Oder, A.; Lisurek, M.; Nguyen, L.D.; von Kries, J.P.; Hackenberger, C.P.R. Small molecules targeting human N-acetylmannosamine kinase (2017), ChemBioChem, 18, 1279-1285 .
Organisms: Homo sapiens
Natural substrates and products: ATP + N-acyl-D-mannosamine -> ADP + N-acyl-D-mannosamine 6-phosphate
Metals and ions: Mg2+ (highest activity at 1.6 mM)
Activators (+): bovine serum albumin; dithiothreitol; EGTA
Inhibitors (-): (2Z)-1-(4-chlorophenyl)-3-(2-hydroxy-5-nitrophenyl)-2-(1H-1,2,4-triazol-1-yl)prop-2-en-1-one (FMP-209613); (2Z)-3-(4-fluorophenyl)-1-(4-methylphenyl)-2-(1H-1,2,4-triazol-1-yl)prop-2-en-1-one (FMP-209617); 2,3-bis[(2-hydroxyethyl)sulfanyl]naphthalene-1,4-dione (FMP-404919); 2-[(2,4-dinitrophenyl)sulfanyl]-1,3-benzoxazole (FMP-402581); 5-(anthracen-9-ylmethylidene)-2-thioxodihydropyrimidine-4,6(1H,5H)-dione (FMP-402534); 6-6'-diselenobis-(2-acetamido-2-deoxy-D-mannopyranose); 7-nitro-10-(3-nitrophenyl)pyrimido[4,5-b]quinoline-2,4(3H,10H)-dione (FMP-200208); N-[4-[(E)-(3,5-dioxo-1-phenylpyrazolidin-4-ylidene)methyl]phenyl]acetamide (FMP-100705)
IC50: 0.0004 mM for N-[4-[(E)-(3,5-dioxo-1-phenylpyrazolidin-4-ylidene)methyl]phenyl]acetamide (at pH 8.0 and 37°C); 0.0006 mM for 5-(anthracen-9-ylmethylidene)-2-thioxodihydropyrimidine-4,6(1H,5H)-dione (at pH 8.0 and 37°C); 0.0072 mM for 2,3-bis[(2-hydroxyethyl)sulfanyl]naphthalene-1,4-dione (at pH 8.0 and 37°C); 0.011 mM for (2Z)-1-(4-chlorophenyl)-3-(2-hydroxy-5-nitrophenyl)-2-(1H-1,2,4-triazol-1-yl)prop-2-en-1-one (at pH 8.0 and 37°C); 0.8 mM for 6-6'-diselenobis-(2-acetamido-2-deoxy-D-mannopyranose) (at pH 8.0 and 37°C)
Cloning: the His-tagged enzyme is expressed in Escherichia coli
Names used: MNK; N-acetylmannosamine kinase

Coombes, D.; Davies, J.S.; Newton-Vesty, M.C.; Horne, C.R.; Setty, T.G.; Subramanian, R.; Moir, J.W.B.; Friemann, R.; Panjikar, S.; Griffin, M.D.W.; North, R.A.; Dobson, R.C.J. The basis for non-canonical ROK family function in the N-acetylmannosamine kinase from the pathogen Staphylococcus aureus (2020), J. Biol. Chem., 295, 3301-3315 .
Organisms: Staphylococcus aureus, Staphylococcus aureus PS 47
Protein: SAOUHSC_00296 (Q2G159) [Staphylococcus aureus, Staphylococcus aureus PS 47]
Natural substrates and products: ATP + N-acetyl-D-mannosamine <=> ADP + N-acetyl-D-mannosamine 6-phosphate [Staphylococcus aureus, Staphylococcus aureus PS 47]
Substrates and products: ATP + D-glucose <=> ADP + D-glucose 6-phosphate [Staphylococcus aureus, Staphylococcus aureus PS 47]; ATP + N-acetyl-D-glucosamine <=> ADP + N-acetyl-D-glucosamine 6-phosphate [Staphylococcus aureus, Staphylococcus aureus PS 47]
KM: 0.049 mM for N-acetyl-D-glucosamine (mutant enzyme Y160F, at pH 8.5 and 25°C) [Staphylococcus aureus]; 0.057 mM for N-acetyl-D-glucosamine (mutant enzyme Y160A, at pH 8.5 and 25°C) [Staphylococcus aureus]; 0.26 mM for N-acetyl-D-glucosamine (wild type enzyme, at pH 8.5 and 25°C) [Staphylococcus aureus]; 0.3 mM for N-acetyl-D-mannosamine (wild type enzyme, at pH 8.5 and 25°C) [Staphylococcus aureus]; 0.73 mM for ATP (wild type enzyme, at pH 8.5 and 25°C) [Staphylococcus aureus]; 1.27 mM for N-acetyl-D-mannosamine (mutant enzyme Y160F, at pH 8.5 and 25°C) [Staphylococcus aureus]; 1.34 mM for N-acetyl-D-mannosamine (mutant enzyme Y160A, at pH 8.5 and 25°C) [Staphylococcus aureus]; 15 mM for D-glucose (wild type enzyme, at pH 8.5 and 25°C) [Staphylococcus aureus]
kcat: 17.8 s-1 for N-acetyl-D-glucosamine (mutant enzyme Y160A, at pH 8.5 and 25°C) [Staphylococcus aureus]; 19.1 s-1 for N-acetyl-D-glucosamine (mutant enzyme Y160F, at pH 8.5 and 25°C) [Staphylococcus aureus]; 23.4 s-1 for N-acetyl-D-glucosamine (wild type enzyme, at pH 8.5 and 25°C) [Staphylococcus aureus]; 60 s-1 for D-glucose (wild type enzyme, at pH 8.5 and 25°C) [Staphylococcus aureus]; 216 s-1 for N-acetyl-D-mannosamine (mutant enzyme Y160F, at pH 8.5 and 25°C) [Staphylococcus aureus]; 223 s-1 for N-acetyl-D-mannosamine (mutant enzyme Y160A, at pH 8.5 and 25°C) [Staphylococcus aureus]; 262.6 s-1 for ATP (wild type enzyme, at pH 8.5 and 25°C) [Staphylococcus aureus]; 262.6 s-1 for N-acetyl-D-mannosamine (wild type enzyme, at pH 8.5 and 25°C) [Staphylococcus aureus]
kcat/KM: 4 mM-1 s-1 for D-glucose (wild type enzyme, at pH 8.5 and 25°C) [Staphylococcus aureus]; 90 mM-1 s-1 for N-acetyl-D-glucosamine (wild type enzyme, at pH 8.5 and 25°C) [Staphylococcus aureus]; 167 mM-1 s-1 for N-acetyl-D-mannosamine (mutant enzyme Y160A, at pH 8.5 and 25°C) [Staphylococcus aureus]; 171 mM-1 s-1 for N-acetyl-D-mannosamine (mutant enzyme Y160F, at pH 8.5 and 25°C) [Staphylococcus aureus]; 310 mM-1 s-1 for N-acetyl-D-glucosamine (mutant enzyme Y160A, at pH 8.5 and 25°C) [Staphylococcus aureus]; 390 mM-1 s-1 for N-acetyl-D-glucosamine (mutant enzyme Y160F, at pH 8.5 and 25°C) [Staphylococcus aureus]; 871 mM-1 s-1 for N-acetyl-D-mannosamine (wild type enzyme, at pH 8.5 and 25°C) [Staphylococcus aureus]
Variants: Y160A (the mutant has a higher enzyme specificity (kcat/Km) with GlcNAc than for N-acetylmannosamine) [Staphylococcus aureus]; Y160F (the mutant has a higher enzyme specificity (kcat/Km) with GlcNAc than for N-acetylmannosamine) [Staphylococcus aureus]
Subunits: homodimer (small-angle X-ray scattering) [Staphylococcus aureus]
Molecular weight: 62000 Da (sedimentation velocity analysis) [Staphylococcus aureus]
Crystal structure: ligand-free, N-acetylmannosamine-bound and substrate analog GlcNAc-bound enzyme, sitting drop vapor diffusion method, using 0.2 M sodium malonate dibasic monohydrate and 20% (w/v) PEG 3350 [Staphylococcus aureus]
Cloning: expressed in Escherichia coli BL21(DE3) cells [Staphylococcus aureus]
Purification: Q-Sepharose column chromatography, phenyl-Sepharose column chromatography and Superdex S200 gel filtration [Staphylococcus aureus]
Names used: N-acetylmannosamine kinase [Staphylococcus aureus]; N-acetylmannosamine-6-phosphate 2-epimerase [Staphylococcus aureus]; nanK [Staphylococcus aureus]